RPL30 (SGD:S000002998)
GO-CAM causal activity model. Organism: Saccharomyces cerevisiae S288C.

Annotated activities:
- RPL30 has RNA binding [direct assay: PMID 14970382]
- RPL30 acts in negative regulation of mRNA splicing, via spliceosome [mutant phenotype: PMID 9121443]
- RPL30 acts in cytoplasmic translation [curator inference: PMID 22096102]
- RPL30 acts in rRNA processing [mutant phenotype: PMID 9121443]
- RPL30 has pre-mRNA 5'-splice site binding [mutant phenotype: PMID 18570876]
- RPL30 has structural constituent of ribosome [direct assay: PMID 9121443]
Other statements:
- RPL30 (located in cytoplasm) [direct assay: PMID 11142377]
- RPL30 (part of cytosolic large ribosomal subunit) [direct assay: PMID 22096102]